Glutamate metabolism pathway as described for S
Transcriptional Response of Candida parapsilosis following Exposure to Farnesol  . Tristan Rossignol, et al. Antimicrob Agents Chemother. 2007 Jul;51(7):2304-2312. PMC1913252, FIG. 5

Glutamate metabolism pathway as described for S. cerevisiae (http://www.yeastgenome.org/). Genes indicated in red are up-regulated in C. parapsilosis following addition of farnesol, the expressions of genes indicated in black are not reproducibly altered, and genes indicated in gray are not present on our arrays.

Candidate Homo sapiens genes, from OCR of the figure and alias matching: GAD1, SLC1A2
